Organism: Cricetulus griseus
Source: PhosphoSitePlus kinase-substrate dataset
Notation: residue and position, then seven residues on each side, with modifiable residues in lower case

Substrates (1):
- Hmgcr (3-hydroxy-3-methylglutaryl-CoA reductase): S871 SHMVHNRsKINLQDL (in vitro, rat kinase)

Kinase: Prkaca (protein kinase cAMP-activated catalytic subunit alpha)
